References for The Complex I Integral Membrane Chaperone, TMEM126 (TMEM126) Family (TC 9.B.317)
============================================================

Fuhrmann, D.C., I. Wittig, S. Dröse, T. Schmid, N. Dehne, and B. Brüne. (2018). Degradation of the mitochondrial complex I assembly factor TMEM126B under chronic hypoxia. Cell Mol Life Sci 75: 3051-3067.
Kloth, K., M. Synofzik, C. Kernstock, S. Schimpf-Linzenbold, F. Schuettauf, A. Neu, B. Wissinger, and N. Weisschuh. (2019). Novel likely pathogenic variants in TMEM126A identified in non-syndromic autosomal recessive optic atrophy: two case reports. BMC Med Genet 20: 62.